# PLRG1
Type: protein
Organism: Homo sapiens
Identifier: O43660
Protein name: Pleiotropic regulator 1

Curated causal relations that act on it:
WEE1 (Wee1-like protein kinase) down-regulates the activity of PLRG1 by phosphorylation.
  Evidence (PMID 33450002; Homo sapiens): These results indicate that WEE1 promotes PRL1 phosphorylation. WEE1 promotes PRL1 degradation .